pramoxine
Pelophylax nigromaculatus, Comparative Toxicogenomics Database, MeSH C005548

Effects on cell and tissue processes:
- pramoxine results in increased negative regulation of neuronal action potential, in Sciatic Nerve (PMID 28955742)
- pramoxine results in decreased neuronal action potential propagation, in Sciatic Nerve (PMID 28955742)
